ELAVL2
Organism: Homo sapiens
Identifier: Q12926
Protein name: ELAV-like protein 2

Regulation collected from pathway and interaction resources:
1. Signalling regulators without a cited paper, each acts on ELAVL2: ATM [SPIKE]
2. AR (Androgen receptor) regulates transcription of ELAVL2 [HTRIdb; PMID 20610535]

Intercellular roles and location: intracellular